Ptn (MGI:MGI:97804)
Organism: Mus musculus
Type: Gene Ontology causal activity model

Annotated activities:
- Ptn acts causally upstream of or within ossification [direct assay: PMID 12413943]
- Ptn acts causally upstream of or within learning [mutant phenotype: PMID 12093164]
- Ptn acts causally upstream of or within bone mineralization [direct assay: PMID 12413943]
Other statements:
- Ptn (located in extracellular matrix) [author statement supported by traceable reference: PMID 12093164]